# ADP-ribosylation factor-like protein 10
KEGG ortholog K07958
Symbol: ARL10

Functional classification
KEGG Orthology (KO) > Brite Hierarchies > Protein families: signaling and cellular processes > GTP-binding proteins
GTP-binding proteins > Small (monomeric) G-proteins > Arf/Sar Family > Others

Genes in model organisms
Homo sapiens (human): ARL10
Mus musculus (house mouse): Arl10
Rattus norvegicus (rat): Arl10
Danio rerio (zebrafish): arl10

References
Louro R et al. RASL11A, member of a novel small monomeric GTPase gene family, is down-regulated in prostate tumors. Biochem Biophys Res Commun 316:618-27 (2004) doi:10.1016/j.bbrc.2004.02.091
